Organism: Leuconostoc mesenteroides subsp. cremoris

Sub-pathway: L-valine from pyruvate
Step 2 of 4: Ketol-acid reductoisomerase (NADP(+)), gene ilvC, UniProt P97115, EC 1.1.1.86
  (2R)-2,3-dihydroxy-3-methylbutanoate + NADP(+) = (2S)-2-acetolactate + NADPH + H(+) [RHEA:22068]
  (2R,3R)-2,3-dihydroxy-3-methylpentanoate + NADP(+) = (S)-2-ethyl-2-hydroxy-3-oxobutanoate + NADPH + H(+) [RHEA:13493]
  Cofactors: Mg(2+)
  Evidence for the pathway: by sequence model

Pathway: L-valine biosynthesis (amino-acid biosynthesis) in Leuconostoc mesenteroides subsp. cremoris.
